USA300HOU_2034 regulon
Staphylococcus aureus subsp. aureus USA300_TCH1516, Abasy Atlas

Targets (1):
USA300HOU_nc0020
